salvianolic acid A
Type: natural product

Targets:
carbonic anhydrase 12 [CA12] (inhibitor, inhibition; pKi 7.4; human; PMID 26498393)
carbonic anhydrase 2 [CA2] (inhibitor, inhibition; pKi 5.0; human; PMID 26498393)
carbonic anhydrase 4 [CA4] (inhibitor, inhibition; pKi 7.2; human; PMID 26498393)
carbonic anhydrase 7 [CA7] (inhibitor, inhibition; pKi 7.2; human; PMID 26498393)